Ortholog: tripartite motif-containing protein 38
KEGG ortholog K12014
Symbol: TRIM38
EC: 2.3.2.27

## Functional classification
  KEGG Orthology (KO) > Brite Hierarchies > Protein families: genetic information processing > Ubiquitin system
  Enzymes > 2. Transferases > 2.3  Acyltransferases > 2.3.2  Aminoacyltransferases > 2.3.2.27  RING-type E3 ubiquitin transferase
  Ubiquitin system > Ubiquitin ligases (E3) > Single Ring-finger type E3 > TRIM/RBCC proteins

## Genes in model organisms
  Homo sapiens (human): TRIM38
  Mus musculus (house mouse): Trim38
  Rattus norvegicus (rat): Trim38

## References
  Zhao W et al. E3 ubiquitin ligase tripartite motif 38 negatively regulates TLR-mediated immune responses by proteasomal degradation of TNF receptor-associated factor 6 in macrophages. J Immunol 188:2567-74 (2012) doi:10.4049/jimmunol.1103255
